Dual-probe genome mining identifies citrulassin N, a novel citrulline modified lasso peptide from Streptomyces sp. NAX00255
Dual-probe genome mining identifies citrulassin N, a novel citrulline modified lasso peptide from Streptomyces sp. NAX00255. Zi-Ru Wang, et al. Front Microbiol. 2026 Feb 24;17(NA). PMC12971885, F1

The biosynthetic gene cluster and biosynthetic pathway of citrulassin
